serC regulon
Silicibacter pomeroyi DSS-3, RegPrecise 3

Biological process: Serine biosynthesis
Regulator family: RF00517
Regulog: serC - Rhodobacterales
Regulator type: RNA regulatory element
Size: 2 genes in 1 operons
Method: comparative genomics reconstruction; positions are relative to the first gene's start codon

Regulated operons:
- serC-serA. Element: GGCGGGACACCCCTC... at -51 (score 70.7). Genes: serC (SPO3354): Phosphoserine aminotransferase (EC 2.6.1.52); serA (SPO3355): D-3-phosphoglycerate dehydrogenase (EC 1.1.1.95).
